Class: enzyme

Ligands:
- compound 1b [PMID: 16290936] (inhibitor, inhibition; pKi 7.4; human; PMID 16290936)
- compound 1e [PMID: 27285276] (inhibitor, inhibition; pIC50 6.4; human; PMID 27285276)

Target: cathepsin H
Family: C1: Papain
Genes: human CTSH; mouse Ctsh; rat Ctsh